# NOXO1
Organism: Homo sapiens
Identifier: Q8NFA2
Protein name: NADPH oxidase organizer 1

Regulation collected from pathway and interaction resources:
- PRKCA (Protein kinase C alpha type) activates NOXO1 [PhosphoSite, SIGNOR, iPTMnet; PMID 23322165, 23957209, 26781991]
- Signalling regulators without a cited paper, each acts on NOXO1: TGFBR1 [PhosphoPoint]
- FOSB+JUN complex induces transcription of NOXO1 [ExTRI, NTNU.Curated; PMID 18929641]
- FOSB+JUNB complex induces transcription of NOXO1 [ExTRI, NTNU.Curated; PMID 18929641]
- FOSB+JUND complex induces transcription of NOXO1 [ExTRI, NTNU.Curated; PMID 18929641]
- FOSL1+JUN complex induces transcription of NOXO1 [ExTRI, NTNU.Curated; PMID 18929641]
- FOSL1+JUNB complex induces transcription of NOXO1 [ExTRI, NTNU.Curated; PMID 18929641]
- FOSL1+JUND complex induces transcription of NOXO1 [ExTRI, NTNU.Curated; PMID 18929641]
- FOSL2+JUN complex induces transcription of NOXO1 [ExTRI, NTNU.Curated; PMID 18929641]
- FOSL2+JUNB complex induces transcription of NOXO1 [ExTRI, NTNU.Curated; PMID 18929641]
- FOSL2+JUND complex induces transcription of NOXO1 [ExTRI, NTNU.Curated; PMID 18929641]
- FOS+JUN complex induces transcription of NOXO1 [ExTRI, NTNU.Curated; PMID 18929641]
- FOS+JUNB complex induces transcription of NOXO1 [ExTRI, NTNU.Curated; PMID 18929641]
- FOS+JUND complex induces transcription of NOXO1 [ExTRI, NTNU.Curated; PMID 18929641]
- JUN complex induces transcription of NOXO1 [ExTRI, NTNU.Curated; PMID 18929641]
- JUN (Transcription factor Jun) induces transcription of NOXO1 [NTNU.Curated; PMID 18929641]
- JUNB complex induces transcription of NOXO1 [ExTRI, NTNU.Curated; PMID 18929641]
- JUNB+JUND complex induces transcription of NOXO1 [ExTRI, NTNU.Curated; PMID 18929641]
- JUND complex induces transcription of NOXO1 [ExTRI, NTNU.Curated; PMID 18929641]
- JUN+JUNB complex induces transcription of NOXO1 [ExTRI, NTNU.Curated; PMID 18929641]
- JUN+JUND complex induces transcription of NOXO1 [ExTRI, NTNU.Curated; PMID 18929641]
- Phosphorylation at Ser154 by PRKCA [PhosphoSite]
- Phosphorylation at Thr341 by PRKCA [PhosphoSite]
- Phosphorylation at Thr346 by PRKCA [PhosphoSite, SIGNOR; PMID 23957209]
- Binding partners, no direction known: CYBA [HINT, IntAct; PMID 16460309, 17126813, 35031518]

Intercellular roles and location: intracellular, plasma membrane
NetPath pathways: Tumor necrosis factor (TNF) alpha